Left side:
- L-lysine [L-lysinium(1+)] (outside): CHEBI:32551; formula C6H15N2O2, charge 1; SMILES [NH3+]CCCC[C@H]([NH3+])C(=O)[O-]
- L-arginine [L-argininium(1+)] (inside): CHEBI:32682; formula C6H15N4O2, charge 1; SMILES NC(=[NH2+])NCCC[C@H]([NH3+])C(=O)[O-]
Right side:
- L-lysine [L-lysinium(1+)] (inside): CHEBI:32551; formula C6H15N2O2, charge 1; SMILES [NH3+]CCCC[C@H]([NH3+])C(=O)[O-]
- L-arginine [L-argininium(1+)] (outside): CHEBI:32682; formula C6H15N4O2, charge 1; SMILES NC(=[NH2+])NCCC[C@H]([NH3+])C(=O)[O-]
Reaction SMILES (left to right): [NH3+]CCCC[C@H]([NH3+])C(=O)[O-].NC(=[NH2+])NCCC[C@H]([NH3+])C(=O)[O-]>>[NH3+]CCCC[C@H]([NH3+])C(=O)[O-].NC(=[NH2+])NCCC[C@H]([NH3+])C(=O)[O-]
Status: approved, transport across a membrane, chemically balanced.

Enzymes curated in Swiss-Prot (14 proteins, 8 organisms):
- Homo sapiens (Human): SLC7A9, b(0,+)-type amino acid transporter 1 (P82251; physiological direction left-to-right; experimental; PMID:8663357); SLC25A29, Mitochondrial basic amino acids transporter (Q8N8R3; experimental; PMID:24652292); SLC7A6, Y+L amino acid transporter 2 (Q92536; experimental; PMID:10903140)
- Bos taurus (Bovine): SLC25A29, Mitochondrial basic amino acids transporter (Q08DK7; by similarity)
- Danio rerio (Zebrafish) (Brachydanio rerio): slc7a6, Y+L amino acid transporter 2 (Q59I64; by similarity)
- Mus musculus (Mouse): Slc7a6, Y+L amino acid transporter 2 (Q8BGK6; by similarity); Slc25a29, Mitochondrial basic amino acids transporter (Q8BL03; by similarity); Slc7a9, b(0,+)-type amino acid transporter 1 (Q9QXA6; physiological direction left-to-right; by similarity)
- Oryctolagus cuniculus (Rabbit): SLC7A9, b(0,+)-type amino acid transporter 1 (Q9N1R6; physiological direction left-to-right; by similarity)
- Rattus norvegicus (Rat): Slc7a6, Y+L amino acid transporter 2 (D3ZMM8; by similarity); Slc7a9, b(0,+)-type amino acid transporter 1 (P82252; physiological direction left-to-right; by similarity); Slc25a29, Mitochondrial basic amino acids transporter (Q5HZE0; by similarity)
- Xenopus laevis (African clawed frog): slc7a6, Y+L amino acid transporter 2 (A1L3M3; by similarity)
- Xenopus tropicalis (Western clawed frog) (Silurana tropicalis): slc7a6, Y+L amino acid transporter 2 (Q28I80; by similarity)

Literature: PMID:10903140, PMID:24652292

These participants make up RHEA:70827: L-lysine(out) + L-arginine(in) = L-lysine(in) + L-arginine(out)
Gene Ontology function: GO:0106439 L-lysine:L-arginine antiporter activity
